Olfr446 (MGI:MGI:3030280)
GO-CAM causal activity model. Organism: Mus musculus.

Annotated activities:
- Or2a12 acts causally upstream of or within G protein-coupled receptor signaling pathway [PMID 14611657]
- Or2a12 acts causally upstream of or within sensory perception of smell [PMID 14611657]
- Or2a12 has olfactory receptor activity [PMID 14611657]
Other statements:
- Or2a12 (located in membrane) [PMID 14611657]